Automatic matches of the figure's words to Homo sapiens gene names (unchecked): SEMA3A, IRF6, FZD1, FZD10, FZD2, FZD3, FZD4, FZD5, FZD6, FZD7, FZD8, FZD9, CHUK, TLR4, TNF, TNFSF11, BTF3P11, TNFRSF11B, FBN1

Caption: Proposed mechanism of EA inhibition of osteoclast formation caused by LPS. (a) In LPS-induced periodontitis, TLR4-mediated phosphorylation of IκB kinase α and β (IKKα/β) and NF-κB induces the expression of inflammatory cytokines such as tumor necrosis factor (TNF)-α in periodontal tissue cells and the generation of the osteoclastogenic receptor activator of NF-κB ligand (RANKL), an osteoclastogenic factor. However, it inactivates the Wnt/β-catenin signaling pathway and promotes β-catenin degradation. Furthermore, production of the secreted protein semaphorin 3A (Sema3A) is decreased; Sema3A/neuropilin-1 (Nrp1)-mediated β-catenin degradation and nuclear translocation are suppressed, as is transcription and expression of osteoprotegerin (OPG), the decoy receptor for RANKL. Finally, the RANKL/OPG ratio is increased, leading to osteoclast formation and maturation and subsequent bone resorption. (b) Proposed mechanism of EA-induced suppression of osteoclastogenesis by LPS: EA strongly suppresses the activation of IKKα/β and NF-κB, indicating that the Wnt/β-catenin signaling pathway is activated and β-catenin degradation is suppressed. Furthermore, Sema3A production is elevated, Sema3A/Nrp1-mediated β-catenin degradation is suppressed, and nuclear migration is promoted. This suppresses osteoclast formation and excessive bone resorption.
Paper: Equisetum arvense Inhibits Alveolar Bone Destruction in a Rat Model with Lipopolysaccharide (LPS)-Induced Periodontitis. Fumie Shiba, et al. Int J Dent. 2022;2022:7398924. PMC9925265, F6
Pathway figure: Equisetum arvense Inhibits Alveolar Bone Destruction in a Rat Model with Lipopolysaccharide (LPS)-Induced Periodontitis
